# LRRC4B
Organism: Homo sapiens
Identifier: Q9NT99
Protein name: Leucine-rich repeat-containing protein 4B

Regulation collected from pathway and interaction resources:
1. BTN3A1 (Butyrophilin subfamily 3 member A1) acts on LRRC4B [Cellinker; PMID 32589946]
2. BTN3A2 (Butyrophilin subfamily 3 member A2) acts on LRRC4B [Cellinker; PMID 32589946]
3. BTN3A3 (Butyrophilin subfamily 3 member A3) acts on LRRC4B [Cellinker; PMID 32589946]
4. PTPRF (Receptor-type tyrosine-protein phosphatase F) activates LRRC4B [Baccin2019, SIGNOR, Wojtowicz2020; PMID 19467332]
5. PTPRS (Receptor-type tyrosine-protein phosphatase S) acts on LRRC4B [Cellinker; PMID 32589946]

Intercellular roles and location: adhesion, cell adhesion, cell surface, cell surface ligand, extracellular, intracellular, ligand, plasma membrane, plasma membrane transmembrane, receptor, secreted, transmembrane, transmembrane predicted